PDSS2 (prenyl (decaprenyl) diphosphate synthase, subunit 2)
Signalling relations curated in SPIKE. Organism: Homo sapiens.

- Interacts with: SIRT3 (Y2H) [PMID 16169070]